FPR1 (Homo sapiens): relations recorded in Comparative Toxicogenomics Database
This database curates links between chemicals and genes. Its gene-to-gene pairs are inferred by rule, often only because both genes are linked to the same chemical, so the cited papers may not show a direct effect.

FPR1 has its state changed by CES1 [PMID 18499340, 19037090].
FPR1 is affected by 5-aza-2'-deoxycytidine [PMID 19037090]; Arsenic Trioxide [PMID 29633893]; Delta(9)-tetrahydrocannabinol [PMID 18163980]; N-Nitrosopyrrolidine [PMID 32234424]; N-formyl-L-methionyl-L-leucyl-L-phenylalanine; acetylsalicylic acid [PMID 15928584]; aldehyde [PMID 25014914]; all-trans-retinoic acid [PMID 33167477]; alpha phellandrene [PMID 25075043]; benzene [PMID 20036648]; benzo[a]pyrene [PMID 27901495]; butanal [PMID 26079696]; calcitriol [PMID 21592394, 26485663]; cobalt dichloride [PMID 23052192]; cyclosporin A [PMID 20106945]; dexamethasone [PMID 19037090, 25047013]; endocannabinoid [PMID 30102254]; masoprocol [PMID 17520823]; medroxyprogesterone acetate [PMID 20843944]; methotrexate [PMID 17400583, 24449571]; nickel atom [PMID 23195993, 24768652, 25583101]; ozone [PMID 35430440]; paracetamol [PMID 29067470]; pentanal [PMID 26079696]; pioglitazone [PMID 30031879].
FPR1 is affected by propanal [PMID 26079696]; sulforaphane [PMID 26833863]; testosterone [PMID 21592394]; tetrathiomolybdate(2-) [PMID 37290678].
FPR1 is in a complex with TP53.